Compound: (+)-alpha-Santalene
KEGG compound C19736

Properties
  Formula: C15H24
  Exact mass: 204.1878
  Mol weight: 204.35

Reactions
  2-cis,6-cis-Farnesyl diphosphate <=> (+)-alpha-Santalene + Diphosphate (R09608, EC 4.2.3.50)
  trans,trans-Farnesyl diphosphate <=> (+)-alpha-Santalene + Diphosphate (R10733, EC 4.2.3.82)

Pathways
  Sesquiterpenoid and triterpenoid biosynthesis (map00909)

Classification
  Phytochemical compounds > Terpenoids > Sesquiterpenoids (C15) > Bisabolanes

Cross-references
  CAS: 512-61-8
  PubChem: 135626203
  KNApSAcK: C00021850
